MNXR175997: RXN-11351.c

Reaction: 2 a nascent peptidoglycan dimer (E. faeciums) (MNXM10535) + 3 H2O (WATER) = 4 D-alanine (MNXM1105731) + di-trans,octa-cis-undecaprenyl diphosphate (MNXM1364683) + a peptidoglycan with D,D cross-links (Enterococcus faecium) (MNXM15408)
Not balanced or not checked.
Compounds:
- a nascent peptidoglycan dimer (E. faeciums) (MNXM10535; metacycM:CPD-12310), C141H232N22O47P2, charge -2, SMILES CC(=O)N[C@H]1[C@H](O[C@H]2[C@H](O[C@H](C)C(=O)NC(C)C(=O)N[C@H](CCC(=O)N[C@@H](CCCCNC(=O)C[C@@H]([NH3+])C(=O)[O-])C(=O)N[C@H](C)C(=O)N[C@H](C)C(N)=O)C(N)=O)[C@@H](NC(C)=O)[C@@H](OP(=O)([O-])OP(=O)([O-])OC/C=C(/C)CC/C=C(/C)CC/C=C(/C)CC/C=C(/C)CC/C=C(/C)CC/C=C(/C)CC/C=C(/C)CC/C=C(/C)CC/C=C(\C)CC/C=C(\C)CCC=C(C)C)O[C@@H]2CO)O[C@H](CO)[C@@H](O[C@@H]2O[C@H](CO)[C@@H](O[C@@H]3O[C@H](CO)[C@@H](O)[C@H](O)[C@H]3NC(C)=O)[C@H](O[C@H](C)C(=O)N[C@@H](C)C(=O)N[C@H](CCC(=O)N[C@@H](CCCCNC(=O)C[C@@H]([NH3+])C(=O)[O-])C(=O)N[C@H](C)C(=O)N[C@H](C)C(N)=O)C(N)=O)[C@H]2NC(C)=O)[C@@H]1O
- H2O (WATER; mnx:WATER), H2O, charge 0, SMILES [H]O[H]
- D-alanine (MNXM1105731; chebi:57416), C3H7NO2, charge 0, SMILES C[C@@H]([NH3+])C(=O)[O-]
- di-trans,octa-cis-undecaprenyl diphosphate (MNXM1364683; chebi:58405), C55H89O7P2, charge -3, SMILES CC(C)=CCC/C(C)=C/CC/C(C)=C/CC/C(C)=C\CC/C(C)=C\CC/C(C)=C\CC/C(C)=C\CC/C(C)=C\CC/C(C)=C\CC/C(C)=C\CC/C(C)=C\COP(=O)([O-])OP(=O)([O-])[O-]
- a peptidoglycan with D,D cross-links (Enterococcus faecium) (MNXM15408; metacycM:CPD-12311), C224H367N43O86P2*3, charge -1, SMILES [*]O[C@@H]1O[C@H](CO)[C@@H](O[C@@H]2O[C@H](CO)[C@@H](O[C@@H]3O[C@H](CO)[C@@H](O[C@@H]4O[C@H](CO)[C@@H](O[*])[C@H](O)[C@H]4NC(C)=O)[C@H](O[C@H](C)C(=O)NC(C)C(=O)N[C@H](CCC(=O)N[C@H](CCCCNC(=O)C[C@@H]([NH3+])C(=O)NC(=O)[C@H](C)NC(=O)[C@@H](CCCCNC(=O)C[C@@H]([NH3+])C(N)=O)NC(=O)CC[C@@H](NC(=O)C(C)NC(=O)[C@@H](C)O[C@@H]4[C@@H](NC(C)=O)[C@H](O[C@H]5[C@H](O)[C@@H](NC(C)=O)[C@H](O[C@H]6[C@H](O[C@H](C)C(=O)NC(C)C(=O)N[C@H](CCC(=O)N[C@H](CCCCNC(=O)C[C@@H]([NH3+])C(N)=O)C(=O)N[C@@H](C)C(=O)N[C@@H](C)C(=O)[O-])C(N)=O)[C@@H](NC(C)=O)[C@@H](OP(=O)([O-])OP(=O)([O-])OC/C=C(/C)CC/C=C(/C)CC/C=C(/C)CC/C=C(/C)CC/C=C(/C)CC/C=C(/C)CC/C=C(/C)CC/C=C(/C)CC/C=C(\C)CC/C=C(\C)CCC=C(C)C)O[C@@H]6CO)O[C@@H]5CO)O[C@H](CO)[C@H]4O[C@@H]4O[C@H](CO)[C@@H](O[*])[C@H](O)[C@H]4NC(C)=O)C(N)=O)C(=O)N[C@@H](C)C(=O)N[C@@H](C)C(=O)[O-])C(N)=O)[C@H]3NC(C)=O)[C@H](O)[C@H]2NC(C)=O)[C@H](O[C@H](C)C(=O)NC(C)C(=O)N[C@H](CCC(=O)N[C@H](CCCCNC(=O)C[C@@H]([NH3+])C(N)=O)C(=O)N[C@@H](C)C(=O)N[C@@H](C)C(=O)[O-])C(N)=O)[C@H]1NC(C)=O
EC numbers: 3.4.16.4 (serine-type D-Ala-D-Ala carboxypeptidase)

The same reaction in each source database:
- ModelSEED rxn21663 (RXN-11351.c): 3 H2O + 2 a peptidoglycan dimer (E. faeciums) = 4 D-Alanine + Bactoprenyl diphosphate + a peptidoglycan with D,D cross-link (E. faecium)
